A KEGG ortholog group

Diseases:
X-linked syndromic intellectual developmental disorder (H00658)

Functional classification:
KEGG Orthology (KO) > Brite Hierarchies > Protein families: genetic information processing > Transcription factors
Transcription factors > Eukaryotic type > Zinc finger > Cys2His2 SP/KLF family and related proteins

Name of this ortholog: zinc finger X/Y-chromosomal protein
KEGG ortholog K27541
Symbol: ZFX_Y

Genes in model organisms:
Homo sapiens (human): ZFX, ZFY
Mus musculus (house mouse): Zfx, Zfy1, Zfy2
Rattus norvegicus (rat): Zfy1, Zfx
Danio rerio (zebrafish): zfx, 563292

References:
Palmer MS et al. Comparison of human ZFY and ZFX transcripts. Proc Natl Acad Sci U S A 87:1681-5 (1990) PMID:2308929
